Regulon: SdaR regulon
Species: Pseudomonas entomophila L48
Database: RegPrecise 3
Biological process: Glycerate utilization
Effector: D-glycerate
Regulator family: SdaR
Regulator locus tag: PSEEN2879
Regulog: SdaR - Pseudomonadaceae
Regulator type: Transcription factor
Regulation mode: activator
Size: 3 genes in 2 operons
Method: comparative genomics reconstruction; positions are relative to the first gene's start codon

Regulated operons:
Operon sdaR-garK
  Site: CTTTGTGCTTTCGCACAGCC at -75 (score 5.8)
  sdaR (PSEEN2879): Glycerate utilization transcriptional regulator SdaR, SdaR family
  garK (PSEEN2878): Glycerate kinase (EC 2.7.1.31)
Operon grtT
  Site: GGCTGTGCGAAAGCACAAAG at -107 (score 5.8)
  grtT (PSEEN2880): Predicted D-glycerate transporter, MFS family
